ACSM2B (Acyl-coenzyme A synthetase ACSM2B, mitochondrial, Q68CK6), Homo sapiens
============================================================

Lipid metabolism enzyme curated in SwissLipids (SLP:000001827). Curated reactions: 1.

- CoA + ATP + benzoate => AMP + benzoyl-CoA + diphosphate [RHEA:10133]